Causal activity model. Organism: Mus musculus.

1. activity of Fam3d [mutant phenotype: PMID 29853563]
   occurs in: abdomen [PMID 29853563]
   is causally upstream of or within aorta development [mutant phenotype: PMID 29853563]
2. activity of Fam3d [mutant phenotype: PMID 29853563]
   occurs in: aorta [PMID 29853563]
   is causally upstream of or within neutrophil homeostasis [mutant phenotype: PMID 29853563]
3. activity of Fam3d [mutant phenotype: PMID 29853563]
   occurs in: neutrophil [PMID 29853563]
   is causally upstream of or within positive regulation of macrophage antigen processing and presentation [mutant phenotype: PMID 29853563]
4. activity of Fam3d [mutant phenotype: PMID 29853563]
   occurs in: neutrophil [PMID 29853563]
   is causally upstream of or within signal transduction [mutant phenotype: PMID 29853563]
5. activity of Fam3d [mutant phenotype: PMID 29853563]
   occurs in: aorta wall [PMID 29853563]
   is causally upstream of or within neutrophil migration [mutant phenotype: PMID 29853563]

Gene products: Fam3d

Model: Fam3d mouse PMID:29853563